A biochemical reaction

[Equation]
Reduced electron-transferring flavoprotein + Ubiquinone <=> Electron-transferring flavoprotein + Ubiquinol

[Compounds]
* Ubiquinol (C00390, C14H20O4(C5H8)n)
* Ubiquinone (C00399, C14H18O4(C5H8)n)
* Electron-transferring flavoprotein (C04253)
* Reduced electron-transferring flavoprotein (C04570)

[Substrate-product pairs]
* Ubiquinol / Ubiquinone (RC00061)

This reaction is electron-transferring-flavoprotein:ubiquinone oxidoreductase.
KEGG reaction R04433

[Enzymes]
* electron-transferring-flavoprotein dehydrogenase (EC 1.5.5.1)

[Cross-references]
* RHEA: 24055
